Relations of Homo sapiens UMPS in HumanCyc, through Pathway Commons
Pathway Commons derived these pairs by rule from the database's reactions. Any PMIDs belong to those reactions, and may not test the pair.

UMPS catalyses a step that follows the step catalysed by PRPS1 [PMID 4328836, 6893554, 8253776, 8631878, 9042911, 18184586]; PRPS1L1 [PMID 4328836, 6893554, 8631878, 9042911, 18184586]; PRPS2 [PMID 4328836, 6893554, 8253776, 8631878, 9042911, 18184586]; UCKL1.
UMPS catalyses a step that precedes the step catalysed by UCKL1 [PMID 2767686, 3279416, 6574608, 6893554, 9042911].